Reaction: 1,2-Diacyl-sn-glycerol(18:2(9Z,12Z)/16:0) + Phosphatidylethanolamine (dihexadec-9enoyl, n-C16:1) = Triacylglycerol (18:2(9Z,12Z)/16:0/16:1(9Z)) + a 1-acyl-sn-glycero-3-phosphoethanolamine (n-C16:1)
Not balanced or not checked.

The same reaction in each source database:
- BiGG: 1-Acyl-sn-glycero-3-phosphoethanolamine (n-C16:1) + Triacylglycerol (18:2(9Z,12Z)/16:0/16:1(9Z)) = Phosphatidylethanolamine (dihexadec-9enoyl, n-C16:1) + 1,2-Diacyl-sn-glycerol(18:2(9Z,12Z)/16:0)

Names: Phospholipid: diacylglycerol acyltransferase (18:2(9Z,12Z)/16:0/16:1(9Z))

Source identifiers: BiGG PLDAGAT_LNA_PALM_HDE_PE_11_c
MetaNetX MNXR161573
